One subsystem of OptFlux repository model iWV1314, a genome-scale metabolic model of an organism that the file does not name: 102 reactions and 24 genes.

1. Acetyl coenzyme A-acyl-carrier-protein transacylase, EC 3.1.2.14
   H2O_H2O + stearoyl-[acp]_C18H35OSR -> acyl-carrier protein_HSR + stearate_C18H36O2  (cytosol)
   Genes: AO090124000084

2. Acetyl coenzyme A-acyl-carrier-protein transacylase, EC 2.3.1.38
   acyl-carrier protein_HSR + acetyl-CoA_C23H38N7O17P3S -> acetyl-[acp]_C2H3OSR + coenzyme A_C21H36N7O16P3S  (cytosol)
   Genes: AO090011000040

3. Fatty-acid synthase, EC 2.3.1.85
   malonyl-[acp]_C3H3O3SR + acetyl-[acp]_C2H3OSR + 2 NADPH_C21H30N7O17P3 -> H2O_H2O + acyl-carrier protein_HSR + butyryl-[acp]_C4H7OSR + 2 NADP(+)_C21H28N7O17P3 + CO2_CO2  (cytosol)
   Genes: ((((((AO090010000107 and AO090010000171) and AO090026000012) and AO090124000083) and AO090010000156) and AO090011000040) and AO090124000084) and AO090011000046

4. Acetyl coenzyme A-acyl-carrier-protein transacylase, EC 2.3.1.38
   acyl-carrier protein_HSR + acetyl-CoA_C23H38N7O17P3S -> acetyl-[acp]_C2H3OSR + coenzyme A_C21H36N7O16P3S  (cytosol)
   Genes: AO090124000084

5. 3-oxoacyl-[acyl-carrier-protein] synthase I, EC 2.3.1.41
   malonyl-[acp]_C3H3O3SR + acetyl-[acp]_C2H3OSR -> acyl-carrier protein_HSR + 3-oxoacyl-[acp]_C3H2O2SR2 + CO2_CO2  (cytosol)
   Genes: AO090001000695

6. 3-oxoacyl-[acyl-carrier-protein] reductase, EC 1.1.1.100
   3-oxoacyl-[acp]_C3H2O2SR2 + NADPH_C21H30N7O17P3 <-> NADP(+)_C21H28N7O17P3 + 3-hydroxybutyryl-[acp]_C4H7O2SR  (cytosol)
   Genes: ((((AO090023000924 and AO090023000082) and AO090003000520) and AO090005000145) and AO090010000429) and AO090011000370

7. Acetyl coenzyme A-acyl-carrier-protein transacylase, EC 4.2.1.58
   3-hydroxybutyryl-[acp]_C4H7O2SR <-> H2O_H2O + trans-but-2-enoyl-[acp]_C4H5OSR  (cytosol)
   Genes: AO090011000040

8. Acetyl coenzyme A-acyl-carrier-protein transacylase, EC 1.3.1.9
   trans-but-2-enoyl-[acp]_C4H5OSR + NADPH_C21H30N7O17P3 <-> butyryl-[acp]_C4H7OSR + NADP(+)_C21H28N7O17P3  (cytosol)
   Genes: AO090011000040

9. Acetyl coenzyme A-acyl-carrier-protein transacylase, EC 3.1.2.14
   H2O_H2O + butyryl-[acp]_C4H7OSR -> acyl-carrier protein_HSR + butyrate_C4H8O2  (cytosol)
   Genes: AO090011000040

10. Acetyl coenzyme A-acyl-carrier-protein transacylase, EC 2.3.1.39
   malonyl-CoA_C24H38N7O19P3S + acyl-carrier protein_HSR <-> malonyl-[acp]_C3H3O3SR + coenzyme A_C21H36N7O16P3S  (cytosol)
   Genes: AO090124000084

11. Acetyl coenzyme A-acyl-carrier-protein transacylase, EC 2.3.1.39
   malonyl-CoA_C24H38N7O19P3S + acyl-carrier protein_HSR <-> malonyl-[acp]_C3H3O3SR + coenzyme A_C21H36N7O16P3S  (cytosol)
   Genes: AO090011000040

12. Malonyl CoA-acyl carrier protein transacylase, EC 2.3.1.39
   malonyl-CoA_C24H38N7O19P3S + acyl-carrier protein_HSR <-> malonyl-[acp]_C3H3O3SR + coenzyme A_C21H36N7O16P3S  (cytosol)
   Genes: AO090672000003

13. Fatty-acid synthase, EC 2.3.1.85
   palmitoyl-[acp]_C16H31OSR + malonyl-[acp]_C3H3O3SR + 2 NADPH_C21H30N7O17P3 -> H2O_H2O + acyl-carrier protein_HSR + stearoyl-[acp]_C18H35OSR + 2 NADP(+)_C21H28N7O17P3 + CO2_CO2  (cytosol)
   Genes: ((((((AO090010000107 and AO090010000171) and AO090026000012) and AO090124000083) and AO090010000156) and AO090011000040) and AO090124000084) and AO090011000046

14. Acetyl coenzyme A-acyl-carrier-protein transacylase, EC 3.1.2.14
   H2O_H2O + stearoyl-[acp]_C18H35OSR -> acyl-carrier protein_HSR + stearate_C18H36O2  (cytosol)
   Genes: AO090011000040

15. Stearoyl-CoA 9-desaturase, EC 1.14.19.1
   oxygen + NADH_C21H29N7O14P2 + stearoyl-[acp]_C18H35OSR -> 2 H2O_H2O + NAD(+)_C21H27N7O14P2 + oleoyl-[acp]_C18H33OSR  (cytosol)
   Genes: AO090103000283

16. Acetyl coenzyme A-acyl-carrier-protein transacylase, EC 3.1.2.14
   H2O_H2O + oleoyl-[acp]_C18H33OSR -> acyl-carrier protein_HSR + oleic acid_C18H34O2  (cytosol)
   Genes: AO090124000084

17. Acetyl coenzyme A-acyl-carrier-protein transacylase, EC 3.1.2.14
   H2O_H2O + oleoyl-[acp]_C18H33OSR -> acyl-carrier protein_HSR + oleic acid_C18H34O2  (cytosol)
   Genes: AO090011000040

18. Oleate delta-12 desaturase, EC 1.14.19.3
   oxygen + NADH_C21H29N7O14P2 + oleoyl-[acp]_C18H33OSR -> 2 H2O_H2O + linolenoyl-[acp]_C18H29OSR + NAD(+)_C21H27N7O14P2  (cytosol)
   Genes: AO090010000714

19. Acetyl coenzyme A-acyl-carrier-protein transacylase, EC 3.1.2.14
   H2O_H2O + linolenoyl-[acp]_C18H29OSR -> acyl-carrier protein_HSR + linoleate_C18H32O2  (cytosol)
   Genes: AO090124000084

20. Acetyl coenzyme A-acyl-carrier-protein transacylase, EC 3.1.2.14
   H2O_H2O + linolenoyl-[acp]_C18H29OSR -> acyl-carrier protein_HSR + linoleate_C18H32O2  (cytosol)
   Genes: AO090011000040

21. Stearoyl-CoA 15-desaturase, EC 1.14.19.-
   linolenoyl-[acp]_C18H29OSR + oxygen + NADH_C21H29N7O14P2 -> 2 H2O_H2O + octadecatrienoyl-[acp]_C18H29OSR + NAD(+)_C21H27N7O14P2  (cytosol)

22. Acetyl coenzyme A-acyl-carrier-protein transacylase, EC 3.1.2.14
   H2O_H2O + octadecatrienoyl-[acp]_C18H29OSR -> acyl-carrier protein_HSR + octadecatrienoic acid_C18H30O2  (cytosol)
   Genes: AO090124000084

23. Acetyl coenzyme A-acyl-carrier-protein transacylase, EC 3.1.2.14
   H2O_H2O + octadecatrienoyl-[acp]_C18H29OSR -> acyl-carrier protein_HSR + octadecatrienoic acid_C18H30O2  (cytosol)
   Genes: AO090011000040

24. Acetyl coenzyme A-acyl-carrier-protein transacylase, EC 3.1.2.14
   H2O_H2O + hexadecenoyl-[acp]_C16H29OSR -> acyl-carrier protein_HSR + hexadecenoate_C16H29O2  (cytosol)
   Genes: AO090124000084

25. Acetyl coenzyme A-acyl-carrier-protein transacylase, EC 3.1.2.14
   H2O_H2O + hexadecenoyl-[acp]_C16H29OSR -> acyl-carrier protein_HSR + hexadecenoate_C16H29O2  (cytosol)
   Genes: AO090011000040

26. Acetyl coenzyme A-acyl-carrier-protein transacylase, EC 3.1.2.14
   H2O_H2O + hexadecadienoyl-[acp]_C16H27OSR -> acyl-carrier protein_HSR + hexadecadienoate_C16H27O2  (cytosol)
   Genes: AO090124000084

27. Acetyl coenzyme A-acyl-carrier-protein transacylase, EC 3.1.2.14
   H2O_H2O + hexadecadienoyl-[acp]_C16H27OSR -> acyl-carrier protein_HSR + hexadecadienoate_C16H27O2  (cytosol)
   Genes: AO090011000040

28. Acetyl coenzyme A-acyl-carrier-protein transacylase, EC 4.2.1.61
   3-hydroxystearoyl-[acp]_C18H35O2SR <-> H2O_H2O + trans-octadec-2-enoyl-[acp]_C18H33OSR  (cytosol)
   Genes: AO090011000040

29. Acetyl coenzyme A-acyl-carrier-protein transacylase, EC 1.3.1.9
   NADPH_C21H30N7O17P3 + trans-octadec-2-enoyl-[acp]_C18H33OSR <-> stearoyl-[acp]_C18H35OSR + NADP(+)_C21H28N7O17P3  (cytosol)
   Genes: AO090124000084

30. Stearoyl-CoA 9-desaturase, EC 1.14.19.1
   oxygen + NADH_C21H29N7O14P2 + stearoyl-[acp]_C18H35OSR -> 2 H2O_H2O + NAD(+)_C21H27N7O14P2 + oleoyl-[acp]_C18H33OSR  (cytosol)
   Genes: AO090026000799

31. Oleate delta-12 desaturase, EC 1.14.19.3
   oxygen + NADH_C21H29N7O14P2 + oleoyl-[acp]_C18H33OSR -> 2 H2O_H2O + linolenoyl-[acp]_C18H29OSR + NAD(+)_C21H27N7O14P2  (cytosol)
   Genes: AO090001000224

32. Acetyl coenzyme A-acyl-carrier-protein transacylase, EC 4.2.1.61
   3-hydroxystearoyl-[acp]_C18H35O2SR <-> H2O_H2O + trans-octadec-2-enoyl-[acp]_C18H33OSR  (cytosol)
   Genes: AO090124000084

33. Acetyl coenzyme A-acyl-carrier-protein transacylase, EC 1.3.1.9
   NADPH_C21H30N7O17P3 + trans-octadec-2-enoyl-[acp]_C18H33OSR <-> stearoyl-[acp]_C18H35OSR + NADP(+)_C21H28N7O17P3  (cytosol)
   Genes: AO090011000040

34. Stearoyl-CoA 9-desaturase, EC 1.14.19.1
   oxygen + NADH_C21H29N7O14P2 + stearoyl-[acp]_C18H35OSR -> 2 H2O_H2O + NAD(+)_C21H27N7O14P2 + oleoyl-[acp]_C18H33OSR  (cytosol)
   Genes: AO090102000339

35. Acetyl coenzyme A-acyl-carrier-protein transacylase, EC 4.2.1.61
   3-hydroxypalmitoyl-[acp]_C16H31O2SR <-> H2O_H2O + trans-hexadec-2-enoyl-[acp]_C16H29OSR  (cytosol)
   Genes: AO090011000040

36. Acetyl coenzyme A-acyl-carrier-protein transacylase, EC 1.3.1.9
   trans-hexadec-2-enoyl-[acp]_C16H29OSR + NADPH_C21H30N7O17P3 <-> palmitoyl-[acp]_C16H31OSR + NADP(+)_C21H28N7O17P3  (cytosol)
   Genes: AO090011000040

37. 3-oxoacyl-[acyl-carrier-protein] synthase I, EC 2.3.1.179
   palmitoyl-[acp]_C16H31OSR + malonyl-[acp]_C3H3O3SR -> acyl-carrier protein_HSR + 3-oxostearoyl-[acp]_C18H33O2SR + CO2_CO2  (cytosol)
   Genes: AO090001000695

38. 3-oxoacyl-[acyl-carrier-protein] reductase, EC 1.1.1.100
   NADPH_C21H30N7O17P3 + 3-oxostearoyl-[acp]_C18H33O2SR <-> 3-hydroxystearoyl-[acp]_C18H35O2SR + NADP(+)_C21H28N7O17P3  (cytosol)
   Genes: ((((AO090023000924 and AO090023000082) and AO090003000520) and AO090005000145) and AO090010000429) and AO090011000370

39. Acetyl coenzyme A-acyl-carrier-protein transacylase, EC 1.3.1.9
   trans-hexadec-2-enoyl-[acp]_C16H29OSR + NADPH_C21H30N7O17P3 <-> palmitoyl-[acp]_C16H31OSR + NADP(+)_C21H28N7O17P3  (cytosol)
   Genes: AO090124000084

40. Acetyl coenzyme A-acyl-carrier-protein transacylase, EC 3.1.2.14
   H2O_H2O + palmitoyl-[acp]_C16H31OSR -> acyl-carrier protein_HSR + palmitate_C16H32O2  (cytosol)
   Genes: AO090011000040

41. Acetyl coenzyme A-acyl-carrier-protein transacylase, EC 3.1.2.14
   H2O_H2O + palmitoyl-[acp]_C16H31OSR -> acyl-carrier protein_HSR + palmitate_C16H32O2  (cytosol)
   Genes: AO090124000084

42. Stearoyl-CoA 9-desaturase, EC 1.14.19.1
   palmitoyl-[acp]_C16H31OSR + oxygen + NADH_C21H29N7O14P2 -> 2 H2O_H2O + hexadecenoyl-[acp]_C16H29OSR + NAD(+)_C21H27N7O14P2  (cytosol)
   Genes: AO090103000283

43. Oleate delta-12 desaturase, EC 1.14.19.3
   oxygen + NADH_C21H29N7O14P2 + hexadecenoyl-[acp]_C16H29OSR -> 2 H2O_H2O + hexadecadienoyl-[acp]_C16H27OSR + NAD(+)_C21H27N7O14P2  (cytosol)
   Genes: AO090010000714

44. Acetyl coenzyme A-acyl-carrier-protein transacylase, EC 4.2.1.61
   3-hydroxypalmitoyl-[acp]_C16H31O2SR <-> H2O_H2O + trans-hexadec-2-enoyl-[acp]_C16H29OSR  (cytosol)
   Genes: AO090124000084

45. Acetyl coenzyme A-acyl-carrier-protein transacylase, EC 3.1.2.14
   H2O_H2O + myristoyl-[acp]_C14H27OSR -> acyl-carrier protein_HSR + myristate_C14H28O2  (cytosol)
   Genes: AO090011000040

46. Acetyl coenzyme A-acyl-carrier-protein transacylase, EC 3.1.2.14
   H2O_H2O + lauroyl-[acp]_C12H23OSR -> acyl-carrier protein_HSR + laurate_C12H24O2  (cytosol)
   Genes: AO090124000084

47. Acetyl coenzyme A-acyl-carrier-protein transacylase, EC 3.1.2.14
   H2O_H2O + decanoyl-[acp]_C10H19OSR -> acyl-carrier protein_HSR + decanoate_C10H20O2  (cytosol)
   Genes: AO090011000040

48. Acetyl coenzyme A-acyl-carrier-protein transacylase, EC 3.1.2.14
   H2O_H2O + myristoyl-[acp]_C14H27OSR -> acyl-carrier protein_HSR + myristate_C14H28O2  (cytosol)
   Genes: AO090124000084

49. Acetyl coenzyme A-acyl-carrier-protein transacylase, EC 3.1.2.14
   H2O_H2O + lauroyl-[acp]_C12H23OSR -> acyl-carrier protein_HSR + laurate_C12H24O2  (cytosol)
   Genes: AO090011000040

50. Acetyl coenzyme A-acyl-carrier-protein transacylase, EC 3.1.2.14
   H2O_H2O + octanoyl-[acp]_C8H15OSR -> acyl-carrier protein_HSR + octanoate_C8H16O2  (cytosol)
   Genes: AO090124000084

51. Acetyl coenzyme A-acyl-carrier-protein transacylase, EC 3.1.2.14
   H2O_H2O + hexanoyl-[acp]_C6H11OSR -> acyl-carrier protein_HSR + hexanoate_C6H12O2  (cytosol)
   Genes: AO090011000040

52. Acetyl coenzyme A-acyl-carrier-protein transacylase, EC 3.1.2.14
   H2O_H2O + decanoyl-[acp]_C10H19OSR -> acyl-carrier protein_HSR + decanoate_C10H20O2  (cytosol)
   Genes: AO090124000084

53. Acetyl coenzyme A-acyl-carrier-protein transacylase, EC 3.1.2.14
   H2O_H2O + octanoyl-[acp]_C8H15OSR -> acyl-carrier protein_HSR + octanoate_C8H16O2  (cytosol)
   Genes: AO090011000040

54. Acetyl coenzyme A-acyl-carrier-protein transacylase, EC 3.1.2.14
   H2O_H2O + hexanoyl-[acp]_C6H11OSR -> acyl-carrier protein_HSR + hexanoate_C6H12O2  (cytosol)
   Genes: AO090124000084

55. Acetyl coenzyme A-acyl-carrier-protein transacylase, EC 3.1.2.14
   H2O_H2O + butyryl-[acp]_C4H7OSR -> acyl-carrier protein_HSR + butyrate_C4H8O2  (cytosol)
   Genes: AO090124000084

56. Acetyl coenzyme A-acyl-carrier-protein transacylase, EC 4.2.1.58
   3-hydroxyoctanoyl-[acp]_C8H15O2SR <-> H2O_H2O + trans-oct-2-enoyl-[acp]_C8H13OSR  (cytosol)
   Genes: AO090124000084

57. Acetyl coenzyme A-acyl-carrier-protein transacylase, EC 4.2.1.58
   3-hydroxyoctanoyl-[acp]_C8H15O2SR <-> H2O_H2O + trans-oct-2-enoyl-[acp]_C8H13OSR  (cytosol)
   Genes: AO090011000040

58. Acetyl coenzyme A-acyl-carrier-protein transacylase, EC 1.3.1.9
   trans-oct-2-enoyl-[acp]_C8H13OSR + NADPH_C21H30N7O17P3 <-> octanoyl-[acp]_C8H15OSR + NADP(+)_C21H28N7O17P3  (cytosol)
   Genes: AO090124000084

59. Acetyl coenzyme A-acyl-carrier-protein transacylase, EC 1.3.1.9
   trans-oct-2-enoyl-[acp]_C8H13OSR + NADPH_C21H30N7O17P3 <-> octanoyl-[acp]_C8H15OSR + NADP(+)_C21H28N7O17P3  (cytosol)
   Genes: AO090011000040

60. 3-oxoacyl-[acyl-carrier-protein] synthase I, EC 2.3.1.41
   malonyl-[acp]_C3H3O3SR + octanoyl-[acp]_C8H15OSR -> acyl-carrier protein_HSR + 3-oxodecanoyl-[acp]_C10H17O2SR + CO2_CO2  (cytosol)
   Genes: AO090001000695

61. 3-oxoacyl-[acyl-carrier-protein] reductase, EC 1.1.1.100
   NADPH_C21H30N7O17P3 + 3-oxodecanoyl-[acp]_C10H17O2SR <-> NADP(+)_C21H28N7O17P3 + 3-hydroxydecanoyl-[acp]_C10H19O2SR  (cytosol)
   Genes: ((((AO090023000924 and AO090023000082) and AO090003000520) and AO090005000145) and AO090010000429) and AO090011000370

62. Acetyl coenzyme A-acyl-carrier-protein transacylase, EC 4.2.1.60
   3-hydroxydecanoyl-[acp]_C10H19O2SR <-> H2O_H2O + trans-dec-2-enoyl-[acp]_C10H17OSR  (cytosol)
   Genes: AO090124000084

63. Acetyl coenzyme A-acyl-carrier-protein transacylase, EC 4.2.1.60
   3-hydroxydecanoyl-[acp]_C10H19O2SR <-> H2O_H2O + trans-dec-2-enoyl-[acp]_C10H17OSR  (cytosol)
   Genes: AO090011000040

64. Acetyl coenzyme A-acyl-carrier-protein transacylase, EC 1.3.1.9
   NADPH_C21H30N7O17P3 + trans-dec-2-enoyl-[acp]_C10H17OSR <-> decanoyl-[acp]_C10H19OSR + NADP(+)_C21H28N7O17P3  (cytosol)
   Genes: AO090124000084

65. Fatty-acid synthase, EC 2.3.1.85
   malonyl-[acp]_C3H3O3SR + decanoyl-[acp]_C10H19OSR + 2 NADPH_C21H30N7O17P3 -> H2O_H2O + lauroyl-[acp]_C12H23OSR + acyl-carrier protein_HSR + 2 NADP(+)_C21H28N7O17P3 + CO2_CO2  (cytosol)
   Genes: ((((((AO090010000107 and AO090010000171) and AO090026000012) and AO090124000083) and AO090010000156) and AO090011000040) and AO090124000084) and AO090011000046

66. Acetyl coenzyme A-acyl-carrier-protein transacylase, EC 1.3.1.9
   NADPH_C21H30N7O17P3 + trans-dodec-2-enoyl-[acp]_C12H21OSR <-> lauroyl-[acp]_C12H23OSR + NADP(+)_C21H28N7O17P3  (cytosol)
   Genes: AO090124000084

67. Acetyl coenzyme A-acyl-carrier-protein transacylase, EC 1.3.1.9
   NADPH_C21H30N7O17P3 + trans-dodec-2-enoyl-[acp]_C12H21OSR <-> lauroyl-[acp]_C12H23OSR + NADP(+)_C21H28N7O17P3  (cytosol)
   Genes: AO090011000040

68. 3-oxoacyl-[acyl-carrier-protein] synthase I, EC 2.3.1.41
   lauroyl-[acp]_C12H23OSR + malonyl-[acp]_C3H3O3SR -> acyl-carrier protein_HSR + 3-oxomyristoyl-[acp]_C14H25O2SR + CO2_CO2  (cytosol)
   Genes: AO090001000695

69. 3-oxoacyl-[acyl-carrier-protein] reductase, EC 1.1.1.100
   3-oxomyristoyl-[acp]_C14H25O2SR + NADPH_C21H30N7O17P3 <-> 3-hydroxymyristoyl-[acp]_C14H27O2SR + NADP(+)_C21H28N7O17P3  (cytosol)
   Genes: ((((AO090023000924 and AO090023000082) and AO090003000520) and AO090005000145) and AO090010000429) and AO090011000370

70. Acetyl coenzyme A-acyl-carrier-protein transacylase, EC 4.2.1.61
   3-hydroxymyristoyl-[acp]_C14H27O2SR <-> H2O_H2O + trans-tetradec-2-enoyl-[acp]_C14H25OSR  (cytosol)
   Genes: AO090124000084

71. Acetyl coenzyme A-acyl-carrier-protein transacylase, EC 1.3.1.9
   trans-tetradec-2-enoyl-[acp]_C14H25OSR + NADPH_C21H30N7O17P3 <-> myristoyl-[acp]_C14H27OSR + NADP(+)_C21H28N7O17P3  (cytosol)
   Genes: AO090011000040

72. Fatty-acid synthase, EC 2.3.1.85
   malonyl-[acp]_C3H3O3SR + myristoyl-[acp]_C14H27OSR + 2 NADPH_C21H30N7O17P3 -> H2O_H2O + palmitoyl-[acp]_C16H31OSR + acyl-carrier protein_HSR + 2 NADP(+)_C21H28N7O17P3 + CO2_CO2  (cytosol)
   Genes: ((((((AO090010000107 and AO090010000171) and AO090026000012) and AO090124000083) and AO090010000156) and AO090011000040) and AO090124000084) and AO090011000046

73. Stearoyl-CoA 9-desaturase, EC 1.14.19.1
   palmitoyl-[acp]_C16H31OSR + oxygen + NADH_C21H29N7O14P2 -> 2 H2O_H2O + hexadecenoyl-[acp]_C16H29OSR + NAD(+)_C21H27N7O14P2  (cytosol)
   Genes: AO090026000799

74. Oleate delta-12 desaturase, EC 1.14.19.3
   oxygen + NADH_C21H29N7O14P2 + hexadecenoyl-[acp]_C16H29OSR -> 2 H2O_H2O + hexadecadienoyl-[acp]_C16H27OSR + NAD(+)_C21H27N7O14P2  (cytosol)
   Genes: AO090001000224

75. Acetyl coenzyme A-acyl-carrier-protein transacylase, EC 4.2.1.61
   3-hydroxymyristoyl-[acp]_C14H27O2SR <-> H2O_H2O + trans-tetradec-2-enoyl-[acp]_C14H25OSR  (cytosol)
   Genes: AO090011000040

76. Acetyl coenzyme A-acyl-carrier-protein transacylase, EC 1.3.1.9
   trans-tetradec-2-enoyl-[acp]_C14H25OSR + NADPH_C21H30N7O17P3 <-> myristoyl-[acp]_C14H27OSR + NADP(+)_C21H28N7O17P3  (cytosol)
   Genes: AO090124000084

77. 3-oxoacyl-[acyl-carrier-protein] synthase I, EC 2.3.1.41
   malonyl-[acp]_C3H3O3SR + myristoyl-[acp]_C14H27OSR -> acyl-carrier protein_HSR + 3-oxopalmitoyl-[acp]_C16H29O2SR + CO2_CO2  (cytosol)
   Genes: AO090001000695

78. 3-oxoacyl-[acyl-carrier-protein] reductase, EC 1.1.1.100
   NADPH_C21H30N7O17P3 + 3-oxopalmitoyl-[acp]_C16H29O2SR <-> 3-hydroxypalmitoyl-[acp]_C16H31O2SR + NADP(+)_C21H28N7O17P3  (cytosol)
   Genes: ((((AO090023000924 and AO090023000082) and AO090003000520) and AO090005000145) and AO090010000429) and AO090011000370

79. Acetyl coenzyme A-acyl-carrier-protein transacylase, EC 1.3.1.9
   trans-hex-2-enoyl-[acp]_C6H9OSR + NADPH_C21H30N7O17P3 <-> hexanoyl-[acp]_C6H11OSR + NADP(+)_C21H28N7O17P3  (cytosol)
   Genes: AO090011000040

80. 3-oxoacyl-[acyl-carrier-protein] synthase I, EC 2.3.1.41
   hexanoyl-[acp]_C6H11OSR + malonyl-[acp]_C3H3O3SR -> acyl-carrier protein_HSR + 3-oxooctanoyl-[acp]_C8H13O2SR + CO2_CO2  (cytosol)
   Genes: AO090001000695

81. 3-oxoacyl-[acyl-carrier-protein] reductase, EC 1.1.1.100
   NADPH_C21H30N7O17P3 + 3-oxooctanoyl-[acp]_C8H13O2SR <-> 3-hydroxyoctanoyl-[acp]_C8H15O2SR + NADP(+)_C21H28N7O17P3  (cytosol)
   Genes: ((((AO090023000924 and AO090023000082) and AO090003000520) and AO090005000145) and AO090010000429) and AO090011000370

82. 3-oxoacyl-[acyl-carrier-protein] reductase, EC 1.1.1.100
   NADPH_C21H30N7O17P3 + 3-oxolauroyl-[acp]_C12H21O2SR <-> NADP(+)_C21H28N7O17P3 + 3-hydroxylauroyl-[acp]_C12H23O2SR  (cytosol)
   Genes: ((((AO090023000924 and AO090023000082) and AO090003000520) and AO090005000145) and AO090010000429) and AO090011000370

83. Acetyl coenzyme A-acyl-carrier-protein transacylase, EC 4.2.1.61
   3-hydroxylauroyl-[acp]_C12H23O2SR <-> H2O_H2O + trans-dodec-2-enoyl-[acp]_C12H21OSR  (cytosol)
   Genes: AO090011000040

84. Acetyl coenzyme A-acyl-carrier-protein transacylase, EC 4.2.1.61
   3-hydroxylauroyl-[acp]_C12H23O2SR <-> H2O_H2O + trans-dodec-2-enoyl-[acp]_C12H21OSR  (cytosol)
   Genes: AO090124000084

85. Acetyl coenzyme A-acyl-carrier-protein transacylase, EC 4.2.1.58
   3-hydroxyhexanoyl-[acp]_C6H11O2SR <-> H2O_H2O + trans-hex-2-enoyl-[acp]_C6H9OSR  (cytosol)
   Genes: AO090011000040

86. Acetyl coenzyme A-acyl-carrier-protein transacylase, EC 1.3.1.9
   trans-hex-2-enoyl-[acp]_C6H9OSR + NADPH_C21H30N7O17P3 <-> hexanoyl-[acp]_C6H11OSR + NADP(+)_C21H28N7O17P3  (cytosol)
   Genes: AO090124000084

87. Fatty-acid synthase, EC 2.3.1.85
   hexanoyl-[acp]_C6H11OSR + malonyl-[acp]_C3H3O3SR + 2 NADPH_C21H30N7O17P3 -> H2O_H2O + acyl-carrier protein_HSR + octanoyl-[acp]_C8H15OSR + 2 NADP(+)_C21H28N7O17P3 + CO2_CO2  (cytosol)
   Genes: ((((((AO090010000107 and AO090010000171) and AO090026000012) and AO090124000083) and AO090010000156) and AO090011000040) and AO090124000084) and AO090011000046

88. Fatty-acid synthase, EC 2.3.1.85
   malonyl-[acp]_C3H3O3SR + octanoyl-[acp]_C8H15OSR + 2 NADPH_C21H30N7O17P3 -> H2O_H2O + acyl-carrier protein_HSR + decanoyl-[acp]_C10H19OSR + 2 NADP(+)_C21H28N7O17P3 + CO2_CO2  (cytosol)
   Genes: ((((((AO090010000107 and AO090010000171) and AO090026000012) and AO090124000083) and AO090010000156) and AO090011000040) and AO090124000084) and AO090011000046

89. 3-oxoacyl-[acyl-carrier-protein] synthase I, EC 2.3.1.41
   malonyl-[acp]_C3H3O3SR + decanoyl-[acp]_C10H19OSR -> acyl-carrier protein_HSR + 3-oxolauroyl-[acp]_C12H21O2SR + CO2_CO2  (cytosol)
   Genes: AO090001000695

90. Biotin carboxylase, EC 6.3.4.14
   ATP_C10H16N5O13P3 + holo-[carboxylase]_C17H27N5O4SR2 + CO2_CO2 -> carboxybiotin-carboxyl-carrier protein_C18H26N5O6SR2 + phosphate_H3O4P + ADP_C10H15N5O10P2  (cytosol)
   Genes: AO090011000838

91. Acetyl-CoA carboxylase, EC 6.4.1.2
   carboxybiotin-carboxyl-carrier protein_C18H26N5O6SR2 + acetyl-CoA_C23H38N7O17P3S <-> malonyl-CoA_C24H38N7O19P3S + holo-[carboxylase]_C17H27N5O4SR2  (cytosol)
   Genes: AO090011000838 and ZY098176

92. Acetyl coenzyme A-acyl-carrier-protein transacylase, EC 1.3.1.9
   NADPH_C21H30N7O17P3 + trans-dec-2-enoyl-[acp]_C10H17OSR <-> decanoyl-[acp]_C10H19OSR + NADP(+)_C21H28N7O17P3  (cytosol)
   Genes: AO090011000040

93. 3-oxoacyl-[acyl-carrier-protein] reductase, EC 1.1.1.100
   3-oxohexanoyl-[acp]_C6H9O2SR + NADPH_C21H30N7O17P3 <-> NADP(+)_C21H28N7O17P3 + 3-hydroxyhexanoyl-[acp]_C6H11O2SR  (cytosol)
   Genes: ((((AO090023000924 and AO090023000082) and AO090003000520) and AO090005000145) and AO090010000429) and AO090011000370

94. Acetyl coenzyme A-acyl-carrier-protein transacylase, EC 4.2.1.58
   3-hydroxyhexanoyl-[acp]_C6H11O2SR <-> H2O_H2O + trans-hex-2-enoyl-[acp]_C6H9OSR  (cytosol)
   Genes: AO090124000084

95. Acetyl coenzyme A-acyl-carrier-protein transacylase, EC 4.2.1.58
   3-hydroxybutyryl-[acp]_C4H7O2SR <-> H2O_H2O + trans-but-2-enoyl-[acp]_C4H5OSR  (cytosol)
   Genes: AO090124000084

96. Acetyl coenzyme A-acyl-carrier-protein transacylase, EC 1.3.1.9
   trans-but-2-enoyl-[acp]_C4H5OSR + NADPH_C21H30N7O17P3 <-> butyryl-[acp]_C4H7OSR + NADP(+)_C21H28N7O17P3  (cytosol)
   Genes: AO090124000084

97. Fatty-acid synthase, EC 2.3.1.85
   malonyl-[acp]_C3H3O3SR + butyryl-[acp]_C4H7OSR + 2 NADPH_C21H30N7O17P3 -> H2O_H2O + hexanoyl-[acp]_C6H11OSR + acyl-carrier protein_HSR + 2 NADP(+)_C21H28N7O17P3 + CO2_CO2  (cytosol)
   Genes: ((((((AO090010000107 and AO090010000171) and AO090026000012) and AO090124000083) and AO090010000156) and AO090011000040) and AO090124000084) and AO090011000046

98. 3-oxoacyl-[acyl-carrier-protein] synthase I, EC 2.3.1.41
   malonyl-[acp]_C3H3O3SR + butyryl-[acp]_C4H7OSR -> 3-oxohexanoyl-[acp]_C6H9O2SR + acyl-carrier protein_HSR + CO2_CO2  (cytosol)
   Genes: AO090001000695

99. Stearoyl-CoA 9-desaturase, EC 1.14.19.1
   palmitoyl-[acp]_C16H31OSR + oxygen + NADH_C21H29N7O14P2 -> 2 H2O_H2O + hexadecenoyl-[acp]_C16H29OSR + NAD(+)_C21H27N7O14P2  (cytosol)
   Genes: AO090102000339

100. Stearoyl-CoA 9-desaturase, EC 1.14.19.1
   palmitoyl-[acp]_C16H31OSR + oxygen + NADH_C21H29N7O14P2 -> 2 H2O_H2O + hexadecenoyl-[acp]_C16H29OSR + NAD(+)_C21H27N7O14P2  (cytosol)
   Genes: AO090005000456

101. Fatty-acid synthase, EC 2.3.1.85
   lauroyl-[acp]_C12H23OSR + malonyl-[acp]_C3H3O3SR + 2 NADPH_C21H30N7O17P3 -> H2O_H2O + acyl-carrier protein_HSR + myristoyl-[acp]_C14H27OSR + 2 NADP(+)_C21H28N7O17P3 + CO2_CO2  (cytosol)
   Genes: ((((((AO090010000107 and AO090010000171) and AO090026000012) and AO090124000083) and AO090010000156) and AO090011000040) and AO090124000084) and AO090011000046

102. Stearoyl-CoA 9-desaturase, EC 1.14.19.1
   oxygen + NADH_C21H29N7O14P2 + stearoyl-[acp]_C18H35OSR -> 2 H2O_H2O + NAD(+)_C21H27N7O14P2 + oleoyl-[acp]_C18H33OSR  (cytosol)
   Genes: AO090005000456

Genes: AO090124000084, AO090011000040, AO090103000283, AO090026000799, AO090010000714, AO090001000224, AO090010000107, AO090010000171, AO090026000012, AO090124000083, AO090010000156, AO090011000046, AO090102000339, AO090005000456, AO090023000924, AO090023000082, AO090003000520, AO090005000145, AO090010000429, AO090011000370, AO090001000695, AO090011000838, ZY098176, AO090672000003

Subsystem: Fatty acid biosynthesis